Vbp1 (MGI:MGI:1333804)
GO-CAM causal activity model. Organism: Mus musculus.

Other statements:
- Vbp1 (located in cytoplasm) [author statement supported by traceable reference: PMID 9931330]
- Vbp1 (located in nucleus) [author statement supported by traceable reference: PMID 9931330]